EC 2.6.1.19: 4-aminobutyrate--2-oxoglutarate transaminase

Reaction catalysed:
- 4-aminobutanoate + 2-oxoglutarate = succinate semialdehyde + L-glutamate
Other names: 4-aminobutyrate aminotransferase; beta-alanine--oxoglutarate aminotransferase; GABA transaminase; gamma-amino-N-butyrate transaminase
Comments:
- Requires pyridoxal 5'-phosphate.
- Some preparations also act on beta-alanine, 5-aminopentanoate and (R,S)-3-amino-2-methylpropanoate. cf. EC 2.6.1.120.
Class: Transferases (EC 2.-.-.-) > Transferring nitrogenous groups (EC 2.6.-.-) > Transaminases (EC 2.6.1.-)
Rhea reactions: 4-aminobutanoate + 2-oxoglutarate = succinate semialdehyde + L-glutamate (RHEA:23352)
Cofactors recorded on its proteins: pyridoxal 5'-phosphate (19), [2Fe-2S] cluster (5)
Pathways recorded on its proteins:
- Amino-acid degradation; 4-aminobutanoate degradation (6)
- Amino-acid degradation; L-arginine degradation (1)
- Amino-acid degradation (1)
- Amine and polyamine degradation; putrescine degradation; succinate semialdehyde from 4-aminobutanoate (1)

Swiss-Prot proteins (19 in 18 organisms):
- Aspergillus nidulans (strain FGSC A4 / ATCC 38163 / CBS 112.46 / NRRL 194 / M139) (Emericella nidulans): gatA (P14010)
- Bacillus subtilis (strain 168): gabT (P94427)
- Bos taurus (Bovine): ABAT (Q9BGI0)
- Caenorhabditis elegans: gta-1 (Q21217)
- Dictyostelium discoideum (Social amoeba): gabT (Q55FI1)
- Escherichia coli (strain K12): gabT (P22256), puuE (P50457)
- Homo sapiens (Human): ABAT (P80404)
- Kluyveromyces lactis (strain ATCC 8585 / CBS 2359 / DSM 70799 / NBRC 1267 / NRRL Y-1140 / WM37) (Yeast) (Candida sphaerica): KLLA0F20548g (Q6CJ86)
- Mus musculus (Mouse): Abat (P61922)
- Mycobacterium bovis (strain ATCC BAA-935 / AF2122/97): gabT (P63505)
- Mycobacterium leprae (strain TN): gabT (P40829)
- Mycobacterium tuberculosis (strain ATCC 25618 / H37Rv): gabT (P9WQ79)
- Mycobacterium tuberculosis (strain CDC 1551 / Oshkosh): gabT (P9WQ78)
- Mycosarcoma maydis (Corn smut fungus) (Ustilago maydis): GATA (P49604)
- Rattus norvegicus (Rat): Abat (P50554)
- Saccharomyces cerevisiae (strain ATCC 204508 / S288c) (Baker's yeast): UGA1 (P17649)
- Schizosaccharomyces pombe (strain 972 / ATCC 24843) (Fission yeast): uga1 (O13837)
- Sus scrofa (Pig): ABAT (P80147)
